Relations of Homo sapiens EDNRB in NCI Pathway Interaction Database, through Pathway Commons
The pairs below are inferred automatically from reactions and complexes. Any citations are for those, not for the pair itself.

EDNRB catalyses a step that follows the step catalysed by PIP5K1A [PMID 1319997, 2558572, 3144974, 8474027, 15143197, 16452634 and 1 more].